cumene
Mus musculus, Comparative Toxicogenomics Database, MeSH C015763

Cumene results in decreased expression of mRNA:
- Akap12, Cadm1, Cav1, Cdh5, Cdkn2d, Dusp1, Dusp4, Ets1, Fhl1, Gpx3, Gsn, Lims2, Loxl1, Pdzd2, Ptprd, Reck (PMID 18648096)

Cumene results in increased expression of mRNA:
- Clu, Ets1 (PMID 18648096)

Interactions in context:
- [cumene co-treated with KRAS gene mutant form] results in increased expression of AREG mRNA (PMID 18648096)
- [cumene co-treated with KRAS gene mutant form] results in decreased expression of CCN1 mRNA (PMID 18648096)
- [cumene co-treated with KRAS gene mutant form] results in increased expression of CCND1 mRNA (PMID 18648096)
- [cumene co-treated with KRAS gene mutant form] results in decreased expression of CEBPD mRNA (PMID 18648096)
- [cumene co-treated with KRAS gene mutant form] results in decreased expression of CKS1B mRNA (PMID 18648096)
- KRAS gene mutant form promotes the reaction [cumene results in increased expression of CLU mRNA] (PMID 18648096)
- [cumene co-treated with KRAS gene mutant form] results in decreased expression of DLC1 mRNA (PMID 18648096)
- [cumene co-treated with KRAS gene mutant form] results in decreased expression of DUSP14 mRNA (PMID 18648096)
- [cumene co-treated with KRAS gene mutant form] results in decreased expression of DUSP3 mRNA (PMID 18648096)
- [cumene co-treated with KRAS gene mutant form] results in decreased expression of ENO1 mRNA (PMID 18648096)
- [cumene co-treated with KRAS gene mutant form] results in decreased expression of ENPP2 mRNA (PMID 18648096)
- [cumene co-treated with KRAS gene mutant form] results in decreased expression of EPCAM mRNA (PMID 18648096)
- [cumene co-treated with KRAS gene mutant form] results in increased expression of EREG mRNA (PMID 18648096)
- [cumene co-treated with KRAS gene mutant form] results in decreased expression of GPER1 mRNA (PMID 18648096)
- [cumene co-treated with KRAS gene mutant form] results in decreased expression of IGFBP4 mRNA (PMID 18648096)
- [cumene co-treated with KRAS gene mutant form] results in increased expression of KLF5 mRNA (PMID 18648096)
- [cumene co-treated with KRAS gene mutant form] results in decreased expression of KRT18 mRNA (PMID 18648096)
- [cumene co-treated with KRAS gene mutant form] results in decreased expression of KRT8 mRNA (PMID 18648096)
- [cumene co-treated with KRAS gene mutant form] results in decreased expression of LASP1 mRNA (PMID 18648096)
- [cumene co-treated with KRAS gene mutant form] results in decreased expression of MMP14 mRNA (PMID 18648096)
- [cumene co-treated with KRAS gene mutant form] results in decreased expression of RACK1 mRNA (PMID 18648096)
- [cumene co-treated with KRAS gene mutant form] results in decreased expression of RB1 mRNA (PMID 18648096)
- [cumene co-treated with KRAS gene mutant form] results in decreased expression of SDC1 mRNA (PMID 18648096)
- [cumene co-treated with KRAS gene mutant form] results in decreased expression of SLC2A1 mRNA (PMID 18648096)
- [cumene co-treated with KRAS gene mutant form] results in decreased expression of SOD3 mRNA (PMID 18648096)
- [cumene co-treated with KRAS gene mutant form] results in decreased expression of SRD5A1 mRNA (PMID 18648096)
- [cumene co-treated with KRAS gene mutant form] results in decreased expression of VWF mRNA (PMID 18648096)
- [cumene co-treated with KRAS gene mutant form] results in increased expression of LAMTOR2 mRNA (PMID 18648096)
- [cumene co-treated with KRAS gene mutant form] results in increased expression of MAP2K1 mRNA (PMID 18648096)
- [cumene co-treated with KRAS gene mutant form] results in increased expression of MAP2K1 protein (PMID 18648096)
- [cumene co-treated with KRAS gene mutant form] results in increased expression of MIF mRNA (PMID 18648096)
- [cumene co-treated with KRAS gene mutant form] results in increased expression of PTGES mRNA (PMID 18648096)
